Pathway: thiamine diphosphate biosynthesis
Organism: Xanthomonas oryzae pv. oryzae (strain PXO99A)

Class: Cofactor biosynthesis

Member: Phosphomethylpyrimidine synthase, gene thiC (PXO_02603), UniProt B2SNG3, EC 4.1.99.17
  5-amino-1-(5-phospho-beta-D-ribosyl)imidazole + S-adenosyl-L-methionine = 4-amino-2-methyl-5-(phosphooxymethyl)pyrimidine + CO + 5'-deoxyadenosine + formate + L-methionine + 3 H(+) [RHEA:24840]
  Cofactors: [4Fe-4S] cluster
  Evidence for the pathway: by sequence model
Member: Thiazole synthase, gene thiG (PXO_01841), UniProt B2SWK7, EC 2.8.1.10
  [ThiS sulfur-carrier protein]-C-terminal-Gly-aminoethanethioate + 2-iminoacetate + 1-deoxy-D-xylulose 5-phosphate = [ThiS sulfur-carrier protein]-C-terminal Gly-Gly + 2-[(2R,5Z)-2-carboxy-4-methylthiazol-5(2H)-ylidene]ethyl phosphate + 2 H2O + H(+) [RHEA:26297]
  Location: Cytoplasm
  Evidence for the pathway: by sequence model
